EC 5.5.1.6: chalcone isomerase (BRENDA) (part 2 of 4)
Reaction: a chalcone = a flavanone

Activators (+):
- CHI enzymatic activity is not changed after hairy roots treated with PEG8000; Glycyrrhiza uralensis [Zhang 2009]

Inhibitors (-):
- no inhibition by azide, cyanide, diethyldithiocarbamate, EDTA; Soja hispida [Moustafa 1967]
- the activity of CHI decreases under shade; Brassica oleracea var. alboglabra [Chen 2008]
- 2',4'-Dihydroxy-4-methoxychalcone (substrate inhibition at 0.025 mM and above); Phaseolus vulgaris [Dixon 1982]
- 2',4'-Dimethoxy-4-hydroxychalcone (inhibits isomerization of 4,2',4'-trihydroxychalcone); Phaseolus vulgaris [Dixon 1982]
- 3,9-dihydroxypterocarpan (inhibits isomerization of 4,2',4'-trihydroxychalcone); Phaseolus vulgaris [Dixon 1982]
- 4,2',4'-trihydroxychalcone (substrate inhibition); Glycine max [Bednar 1991]
- 4,2',4'-trihydroxychalcone (substrate inhibition at 0.025 mM and above); Phaseolus vulgaris [Dixon 1982]
- 4,4'-Dihydroxychalcone; Glycine max [Bednar 1991, Bednar 1990]
- 5,7,2',4'-Tetrahydroxy-8-(3,3-dimethylallyl)isoflavanone (i.e. kievitone, inhibits isomerization of 4,2',4'-trihydroxychalcone); Phaseolus vulgaris [Dixon 1982]
- 5,7,2',4'-Tetrahydroxyisoflavanone (i.e. dalbergioidin, inhibits isomerization of 4,2',4'-trihydroxychalcone); Phaseolus vulgaris [Dixon 1982]
- 5,7,2',4'-tetrahydroxyisoflavone (i.e. 2'-hydroxygenistein, inhibits isomerization of 4,2',4'-trihydroxychalcone); Phaseolus vulgaris [Dixon 1982]
- 5,7,3',4',5'-Pentahydroxyflavonol (i.e. myricetin, inhibits isomerization of 4,2',4'-trihydroxychalcone); Glycine max [Boland 1975]
- 5,7,4',5'-Tetrahydroxyflavanol; Citrus sinensis [Fouche 1994]
- 5,7,4',5'-Tetrahydroxyflavanol (i.e. quercetin, inhibits isomerization of 4,2',4'-trihydroxychalcone); Phaseolus vulgaris [Dixon 1982]
- 5,7,4'-Trihydroxyflavanone; Phaseolus vulgaris [Dixon 1982]
- 5,7,4'-Trihydroxyflavanone (competitive towards 4,2',4',6'-tetrahydroxychalcone); Citrus sinensis [Fouche 1994]
- 5,7,4'-Trihydroxyflavanone (i.e. naringenin, inhibits isomerization of 4,2',4'-trihydroxychalcone); Glycine max [Boland 1975]
- 5,7,4'-trihydroxyflavone (i.e. apigenin, inhibits isomerization of 4,2',4'-trihydroxychalcone); Glycine max [Boland 1975]
- 5,7,4'-trihydroxyflavonol; Phaseolus vulgaris [Dixon 1982]
- 5,7,4'-trihydroxyflavonol (i.e. kaempferol, inhibits isomerization of 4,2',4'-trihydroxychalcone); Glycine max [Boland 1975]
- 5,7,4'-trihydroxyisoflavone (i.e. genistein, inhibits isomerization of 4,2',4'-trihydroxychalcone); Phaseolus vulgaris [Dixon 1982]
- 6,4'-Dihydroxyaurone (inhibits isomerization of 4,2',4'-trihydroxychalcone); Glycine max [Boland 1975]
- 7,12-Dihydroxycoumestan (i.e. coumestrol, inhibits isomerization of 4,2',4'-trihydroxychalcone); Phaseolus vulgaris [Dixon 1982]
- 7,3',4'-Trihydroxyflavonol (i.e. fisetin, inhibits isomerization of 4,2',4'-trihydroxychalcone); Glycine max [Boland 1975]
- 7,3'-Dihydroxy-4'-methoxyflavonol (inhibits isomerization of 4,2',4'-trihydroxychalcone); Glycine max [Boland 1975]
- 7,4'-Dihydroxyflavone (inhibits isomerization of 4,2',4'-trihydroxychalcone); Glycine max [Boland 1975]
- 7,4'-dihydroxyflavonol (inhibits isomerization of 4,2',4'-trihydroxychalcone); Glycine max [Boland 1975]
- 7-Hydroxy,4'-methoxyflavone (inhibits isomerization of 4,2',4'-trihydroxychalcone); Glycine max [Boland 1975]
- 7-Hydroxy-3',4'-dimethylchromanocoumaran (i.e. phaseollin, inhibits isomerization of 4,2',4'-trihydroxychalcone); Phaseolus vulgaris [Dixon 1982]
- diethyl dicarbonate (4,4'-dihydroxychalcone protects, treatment with hydroxylamine does not restore activity. In the presence of morin hydrate, all of the histidine residues of chalcone isomerase can be modified without significant loss in catalytic activity); Glycine max [Bednar 1990]
- EDTA (10 mM, 25% inactivation); Eubacterium ramulus [Herles 2004]
- HgCl2; Phaseolus vulgaris [Dixon 1982]
- HgCl2 (complete restoration of activity after treatment with KCN or thiols. Complete protection by 5,7,4'-trihydroxyflavanone); Glycine max [Bednar 1989]
- HgCl2 (mutant enzyme Cys119Ala, is less sensitive than wild type enzyme); Pueraria montana var. lobata [Terai 1996]
- iodoacetamide (mutant enzyme Cys119Ala, is less sensitive than wild type enzyme); Pueraria montana var. lobata [Terai 1996]
- morin (competitive towards 4,2',4',6'-tetrahydroxychalcone); Citrus sinensis [Fouche 1994]
- Morin hydrate (competitive); Glycine max [Bednar 1990]
- N-bromosuccinimide (1 mM, complete inhibition); Eubacterium ramulus [Herles 2004]
- naringenin (0.01 mM, 30% inhibition); Eubacterium ramulus [Herles 2004]
- NEM; Glycine max [Bednar 1989]
- NEM (10 mM, slight inactivation); Eubacterium ramulus [Herles 2004]
- NEM (mutant enzyme Cys119Ala, is less sensitive than wild type enzyme); Pueraria montana var. lobata [Terai 1996]
- p-hydroxymercuribenzoate; Soja hispida [Moustafa 1967]
- p-hydroxymercuribenzoate (complete restoration of activity after treatment with KCN or thiols. Complete protection by 5,7,4'-trihydroxyflavanone); Glycine max [Bednar 1989]
- PCMB; Phaseolus vulgaris [Dixon 1982]
- phloretin (0.001 mM, 36% inhibition); Eubacterium ramulus [Herles 2004]
- tetrathionate; Glycine max [Bednar 1989]

KM:
- calculated and experimentally-derived free-energy barriers for the Michael addition of the deprotonated forms of chalcone and 6'-deoxychalcone in aqueous solution and enzyme. Substrates may exist in at least two different conformational forms according to the relative disposition of the carbonyl group and the alpha,beta-double bond. Only the S-trans conformer, which is not the most stable one in aqueous solution, is able to proceed up to the reaction products; Medicago sativa [Ruiz-Pernia 2007]
- 0.002 mM for 4,2',4',6'-Tetrahydroxychalcone (pH 8, 20°C); Glycine max [Ralston 2005]
- 0.0024 mM for naringenin chalcone (mutant enzyme S189A, at pH 7.6 and 25°C); Deschampsia antarctica [Park 2018]
- 0.004 mM for liquiritigenin; Glycine max [Boland 1975]
- 0.004 mM for liquiritigenin (2',4',6'-trihydroxychalcone, isoenzyme I); Cephalocereus senilis [Liu 1995]
- 0.004 mM for liquiritigenin (4,2',4',6'-tetrahydroxychalcone); Citrus sinensis [Fouche 1994]
- 0.0041 mM for (+)-taxifolin (at pH 6.8 and 23°C); Eubacterium ramulus [Braune 2016]
- 0.0043 mM for 4,2',4',6'-Tetrahydroxychalcone (methanethiolated enzyme); Glycine max [Bednar 1991]
- 0.0048 mM for naringenin chalcone (mutant enzyme K108A, at pH 7.6 and 25°C); Deschampsia antarctica [Park 2018]
- 0.0048 mM for naringenin chalcone (mutant enzyme M36A, at pH 7.6 and 25°C); Deschampsia antarctica [Park 2018]
- 0.0053 mM for isoliquiritigenin (mutant enzyme R34A, at pH 7.6 and 25°C); Deschampsia antarctica [Park 2018]
- 0.0061 mM for naringenin chalcone (mutant enzyme Q104E, at pH 7.6 and 25°C); Deschampsia antarctica [Park 2018]
- 0.0063 mM for 4,2',4',6'-Tetrahydroxychalcone (native enzyme); Glycine max [Bednar 1991]
- 0.007 mM for 4,2',4',6'-Tetrahydroxychalcone (pH 8, 20°C); Glycine max [Ralston 2005]
- 0.007 mM for naringenin chalcone (mutant enzyme Y116A, at pH 7.6 and 25°C); Deschampsia antarctica [Park 2018]
- 0.0072 mM for 2',4',6'-Trihydroxychalcone (isoenzyme II); Cephalocereus senilis [Liu 1995]
- 0.0075 mM for butein; Eubacterium ramulus [Herles 2004]
- 0.008 mM for 2',4'-Dihydroxy-4-methoxychalcone; Phaseolus vulgaris [Dixon 1982]
- 0.008 mM for isoliquiritigenin (mutant enzyme I190M, at pH 7.6 and 25°C); Deschampsia antarctica [Park 2018]
- 0.0084 mM for 4,2',4'-trihydrochalcone (pH 7.5, 25°C); Medicago sativa [Jez 2002]
- 0.0085 mM for naringenin chalcone (wild type enzyme, at pH 7.6 and 25°C); Deschampsia antarctica [Park 2018]
- 0.0086 mM for naringenin chalcone (mutant enzyme I190M, at pH 7.6 and 25°C); Deschampsia antarctica [Park 2018]
- 0.0089 mM for 4,2',4'-trihydroxychalcone; Phaseolus vulgaris [Dixon 1982]
- 0.0099 mM for naringenin chalcone (mutant enzyme S189T, at pH 7.6 and 25°C); Deschampsia antarctica [Park 2018]
- 0.01 mM for 2'-hydroxychalcone (pH 8, 20°C); Glycine max [Ralston 2005]
- 0.01 mM for 4,2',4'-trihydroxychalcone; Glycine max [Bednar 1988]
- 0.0105 mM for naringenin chalcone (mutant enzyme M96K, at pH 7.6 and 25°C); Deschampsia antarctica [Park 2018]
- 0.0108 mM for isoliquiritigenin (mutant enzyme S189T, at pH 7.6 and 25°C); Deschampsia antarctica [Park 2018]
- 0.0112 mM for isoliquiritigenin (mutant enzyme K108A, at pH 7.6 and 25°C); Deschampsia antarctica [Park 2018]
- 0.0116 mM for naringenin chalcone (at pH 7.5, temperature not specified in the publication); Oryza sativa Japonica Group [Park 2021]
- 0.0119 mM for 4,2',4',6'-Tetrahydroxychalcone (isoenzyme II); Cephalocereus senilis [Liu 1995]
- 0.013 mM for 4,2'-dihydroxychalcone (pH 8, 20°C); Glycine max [Ralston 2005]
- 0.0133 mM for 4,2',4',6'-Tetrahydroxychalcone; Phaseolus vulgaris [Dixon 1982]
- 0.0143 mM for isoliquiritigenin; Eubacterium ramulus [Herles 2004]
- 0.0143 mM for naringenin chalcone (mutant enzyme Y48F, at pH 6.4, temperature not specified in the publication); Eubacterium ramulus [Thomsen 2015]
- 0.015 mM for 4,2',4',6'-Tetrahydroxychalcone (pH 8, 20°C); Glycine max [Ralston 2005]
- 0.015 mM for 4,2',5'-trihydroxychalcone (pH 8, 20°C); Glycine max [Ralston 2005]
- 0.0153 mM for isoliquiritigenin (wild type enzyme, at pH 7.6 and 25°C); Deschampsia antarctica [Park 2018]
- 0.0162 mM for 4,2',4',6'-Tetrahydroxychalcone (isoenzyme I); Cephalocereus senilis [Liu 1995]
- 0.0164 mM for isoliquiritigenin (mutant enzyme M36A, at pH 7.6 and 25°C); Deschampsia antarctica [Park 2018]
- 0.018 mM for 4,2',4'-trihydroxychalcone; Glycine max [Boland 1975]
- 0.0185 mM for isoliquiritigenin (mutant enzyme S189A, at pH 7.6 and 25°C); Deschampsia antarctica [Park 2018]
- 0.02 mM for 4,2',4'-trihydroxychalcone (pH 8, 20°C); Glycine max [Ralston 2005]
- 0.02 mM for 4,2'-dihydroxychalcone (pH 8, 20°C); Glycine max [Ralston 2005]
- 0.0203 mM for naringenin chalcone (mutant enzyme H33A, at pH 6.4, temperature not specified in the publication); Eubacterium ramulus [Thomsen 2015]
- 0.021 mM for 2',4'-dihydroxy-4-methylchalcone (pH 8, 20°C); Glycine max [Ralston 2005]
- 0.021 mM for 2'-hydroxychalcone (pH 8, 20°C); Glycine max [Ralston 2005]
- 0.0225 mM for isoliquiritigenin (mutant enzyme Q104E, at pH 7.6 and 25°C); Deschampsia antarctica [Park 2018]
- 0.0227 mM for 2',4'-dihydroxychalcone (pH 7.5, 25°C); Medicago sativa [Jez 2002]
- 0.0243 mM for isoliquiritigenin (mutant enzyme R34M, at pH 7.6 and 25°C); Deschampsia antarctica [Park 2018]
- 0.0276 mM for isoliquiritigenin (mutant enzyme Y116A, at pH 7.6 and 25°C); Deschampsia antarctica [Park 2018]
- 0.029 mM for 4,2',5'-trihydroxychalcone (pH 8, 20°C); Glycine max [Ralston 2005]
- 0.02987 mM for 6'-Deoxychalcone (at pH 7.5 and 35°C); Medicago sativa [Cheng 2018]
- 0.03 mM for 4,2',4'-trihydroxychalcone (pH 8, 20°C); Glycine max [Ralston 2005]
- 0.0349 mM for 6'-Deoxychalcone (at pH 7.5 and 35°C); Marchantia paleacea [Cheng 2018]
- 0.042 mM for 2',4'-dihydroxychalcone (pH 8, 20°C); Glycine max [Ralston 2005]
- 0.0425 mM for 4,2'-dihydrochalcone (pH 7.5, 25°C); Medicago sativa [Jez 2002]
- 0.043 mM for naringenin chalcone; Eubacterium ramulus [Herles 2004]
- 0.0439 mM for naringenin chalcone (mutant enzyme H73A, at pH 6.4, temperature not specified in the publication); Eubacterium ramulus [Thomsen 2015]
- 0.049 mM for 2',4'-dihydroxy-4-methylchalcone (pH 8, 20°C); Glycine max [Ralston 2005]
- 0.05095 mM for isoliquiritigenin (at pH 7.5, temperature not specified in the publication); Oryza sativa Japonica Group [Park 2021]
- 0.0532 mM for 6'-Deoxychalcone (at pH 7.5 and 35°C); Physcomitrella appendiculatum [Cheng 2018]
- 0.0535 mM for 6'-hydroxychalcone (at pH 7.5 and 35°C); Marchantia paleacea [Cheng 2018]
- 0.05365 mM for 6'-hydroxychalcone (at pH 7.5 and 35°C); Medicago sativa [Cheng 2018]
- 0.0567 mM for naringenin chalcone (mutant enzyme R125A, at pH 6.4, temperature not specified in the publication); Eubacterium ramulus [Thomsen 2015]
- 0.05817 mM for 6'-Deoxychalcone (at pH 7.5 and 35°C); Selaginella moellendorffii [Cheng 2018]
- 0.07752 mM for 6'-hydroxychalcone (at pH 7.5 and 35°C); Physcomitrella appendiculatum [Cheng 2018]
- 0.0798 mM for naringenin chalcone (mutant enzyme H33Q, at pH 6.4, temperature not specified in the publication); Eubacterium ramulus [Thomsen 2015]
- 0.08478 mM for 6'-hydroxychalcone (at pH 7.5 and 35°C); Selaginella moellendorffii [Cheng 2018]
- 0.112 mM for 4,2',4',6'-tetrahydrochalcone (pH 7.5, 25°C); Medicago sativa [Jez 2002]
- 0.12 mM for 4,2',4'-trihydroxychalcone (methanethiolated enzyme); Glycine max [Bednar 1991]
- 0.1319 mM for naringenin chalcone (mutant enzyme H33E, at pH 6.4, temperature not specified in the publication); Eubacterium ramulus [Thomsen 2015]
- 0.15 mM for 2',4'-dihydroxychalcone (pH 8, 20°C); Glycine max [Ralston 2005]
- 0.18 mM for 4,2',4'-trihydroxychalcone (native enzyme); Glycine max [Bednar 1991]
- 0.354 mM for naringenin chalcone (wild type enzyme, at pH 6.4, temperature not specified in the publication); Eubacterium ramulus [Thomsen 2015]

kcat:
- 0.00009214 s-1 for isoliquiritigenin (at pH 7.5, temperature not specified in the publication); Oryza sativa Japonica Group [Park 2021]
- 0.002 s-1 for isoliquiritigenin (mutant enzyme R34A, at pH 7.6 and 25°C); Deschampsia antarctica [Park 2018]
- 0.002 s-1 for isoliquiritigenin (mutant enzyme R34M, at pH 7.6 and 25°C); Deschampsia antarctica [Park 2018]
- 0.003 s-1 for isoliquiritigenin (mutant enzyme K108A, at pH 7.6 and 25°C); Deschampsia antarctica [Park 2018]
- 0.003 s-1 for isoliquiritigenin (mutant enzyme S189A, at pH 7.6 and 25°C); Deschampsia antarctica [Park 2018]
- 0.005 s-1 for isoliquiritigenin (mutant enzyme I190M, at pH 7.6 and 25°C); Deschampsia antarctica [Park 2018]
- 0.007 s-1 for isoliquiritigenin (mutant enzyme Y116A, at pH 7.6 and 25°C); Deschampsia antarctica [Park 2018]
- 0.008 s-1 for isoliquiritigenin (mutant enzyme M36A, at pH 7.6 and 25°C); Deschampsia antarctica [Park 2018]
- 0.017 s-1 for isoliquiritigenin (mutant enzyme S189T, at pH 7.6 and 25°C); Deschampsia antarctica [Park 2018]
- 0.02 s-1 for isoliquiritigenin (wild type enzyme, at pH 7.6 and 25°C); Deschampsia antarctica [Park 2018]
- 0.023 s-1 for isoliquiritigenin (mutant enzyme Q104E, at pH 7.6 and 25°C); Deschampsia antarctica [Park 2018]
- 0.07 s-1 for naringenin chalcone (mutant enzyme H33Q, at pH 6.4, temperature not specified in the publication); Eubacterium ramulus [Thomsen 2015]
- 0.2 s-1 for naringenin chalcone (mutant enzyme H33E, at pH 6.4, temperature not specified in the publication); Eubacterium ramulus [Thomsen 2015]
- 0.44 s-1 for 6'-Deoxychalcone (at pH 7.5 and 35°C); Selaginella moellendorffii [Cheng 2018]
- 0.6 s-1 for naringenin chalcone (mutant enzyme H33A, at pH 6.4, temperature not specified in the publication); Eubacterium ramulus [Thomsen 2015]
- 0.76 s-1 for 6'-Deoxychalcone (at pH 7.5 and 35°C); Physcomitrella appendiculatum [Cheng 2018]
- 1.87 s-1 for 4,2',4',6'-Tetrahydroxychalcone; Citrus sinensis [Fouche 1994]
- 103 s-1 for 6'-hydroxychalcone (at pH 7.5 and 35°C); Medicago sativa [Cheng 2018]
- 107 s-1 for 4,2',4'-trihydroxychalcone (methanethiolated enzyme); Glycine max [Bednar 1991]
- 108.7 s-1 for 6'-hydroxychalcone (at pH 7.5 and 35°C); Marchantia paleacea [Cheng 2018]
- 1142 s-1 for naringenin chalcone (wild type enzyme, at pH 6.4, temperature not specified in the publication); Eubacterium ramulus [Thomsen 2015]
- 130.3 s-1 for naringenin chalcone (wild type enzyme, at pH 7.6 and 25°C); Deschampsia antarctica [Park 2018]
- 1313 s-1 for naringenin chalcone (mutant enzyme H73A, at pH 6.4, temperature not specified in the publication); Eubacterium ramulus [Thomsen 2015]
- 134.7 s-1 for naringenin chalcone (mutant enzyme Q104E, at pH 7.6 and 25°C); Deschampsia antarctica [Park 2018]
- 135000 s-1 for 4,2',4'-trihydrochalcone (pH 7.5, 25°C); Medicago sativa [Jez 2002]
- 1379 s-1 for naringenin chalcone (mutant enzyme R125A, at pH 6.4, temperature not specified in the publication); Eubacterium ramulus [Thomsen 2015]
- 152.2 s-1 for 4,2',4',6'-Tetrahydroxychalcone (pH 8, 20°C); Glycine max [Ralston 2005]
- 167 s-1 for 4,2',4'-trihydroxychalcone (native enzyme); Glycine max [Bednar 1991]
- 183 s-1 for 4,2',4'-trihydroxychalcone; Glycine max [Bednar 1988]
- 197.7 s-1 for naringenin chalcone (mutant enzyme I190M, at pH 7.6 and 25°C); Deschampsia antarctica [Park 2018]
- 219.1 s-1 for 4,2',4',6'-Tetrahydroxychalcone (pH 8, 20°C); Glycine max [Ralston 2005]
- 22.6 s-1 for 4,2'-dihydroxychalcone (pH 8, 20°C); Glycine max [Ralston 2005]
- 228.2 s-1 for naringenin chalcone (mutant enzyme S189T, at pH 7.6 and 25°C); Deschampsia antarctica [Park 2018]
- 2300 s-1 for naringenin chalcone; Eubacterium ramulus [Herles 2004]
- 32.5 s-1 for 4,2',5'-trihydroxychalcone (pH 8, 20°C); Glycine max [Ralston 2005]
- 35.2 s-1 for naringenin chalcone (mutant enzyme M36A, at pH 7.6 and 25°C); Deschampsia antarctica [Park 2018]
- 35.5 s-1 for 2',4'-dihydroxy-4-methylchalcone (pH 8, 20°C); Glycine max [Ralston 2005]
- 37.4 s-1 for 2'-hydroxychalcone (pH 8, 20°C); Glycine max [Ralston 2005]
- 38.33 s-1 for isoliquiritigenin; Eubacterium ramulus [Herles 2004]
- 42 s-1 for 2',4'-dihydroxychalcone (pH 8, 20°C); Glycine max [Ralston 2005]
- 45300 s-1 for 2',4'-dihydroxychalcone (pH 7.5, 25°C); Medicago sativa [Jez 2002]
- 478.8 s-1 for 4,2',4',6'-Tetrahydroxychalcone (pH 8, 20°C); Glycine max [Ralston 2005]
- 48.33 s-1 for butein; Eubacterium ramulus [Herles 2004]
- 5 s-1 for naringenin chalcone (mutant enzyme S189A, at pH 7.6 and 25°C); Deschampsia antarctica [Park 2018]
- 51.3 s-1 for 4,2',4'-trihydroxychalcone (pH 8, 20°C); Glycine max [Ralston 2005]
- 5526 s-1 for 4,2'-dihydrochalcone (pH 7.5, 25°C); Medicago sativa [Jez 2002]
- 5530 s-1 for 4,2'-dihydrochalcone (pH 7.5, 25°C); Medicago sativa [Jez 2002]
- 56.9 s-1 for naringenin chalcone (mutant enzyme K108A, at pH 7.6 and 25°C); Deschampsia antarctica [Park 2018]
- 57.4 s-1 for 4,2'-dihydroxychalcone (pH 8, 20°C); Glycine max [Ralston 2005]
- 59.9 s-1 for 2'-hydroxychalcone (pH 8, 20°C); Glycine max [Ralston 2005]
- 62.5 s-1 for 4,2',5'-trihydroxychalcone (pH 8, 20°C); Glycine max [Ralston 2005]
- 670800 s-1 for 4,2',4',6'-tetrahydrochalcone (pH 7.5, 25°C); Medicago sativa [Jez 2002]
- 671000 s-1 for 4,2',4',6'-tetrahydrochalcone (pH 7.5, 25°C); Medicago sativa [Jez 2002]
- 69.35 s-1 for naringenin chalcone (at pH 7.5, temperature not specified in the publication); Oryza sativa Japonica Group [Park 2021]
- 7.06 s-1 for 6'-Deoxychalcone (at pH 7.5 and 35°C); Medicago sativa [Cheng 2018]
- 7.3 s-1 for 6'-Deoxychalcone (at pH 7.5 and 35°C); Marchantia paleacea [Cheng 2018]
- 7.8 s-1 for naringenin chalcone (mutant enzyme M96K, at pH 7.6 and 25°C); Deschampsia antarctica [Park 2018]
- 70.4 s-1 for 6'-hydroxychalcone (at pH 7.5 and 35°C); Selaginella moellendorffii [Cheng 2018]
- 700 s-1 for 4,2',4',6'-Tetrahydroxychalcone (methanethiolated enzyme); Glycine max [Bednar 1991]
- 75.6 s-1 for 6'-hydroxychalcone (at pH 7.5 and 35°C); Physcomitrella appendiculatum [Cheng 2018]
- 784 s-1 for naringenin chalcone (mutant enzyme Y48F, at pH 6.4, temperature not specified in the publication); Eubacterium ramulus [Thomsen 2015]
- 833 s-1 for 4,2',4',6'-Tetrahydroxychalcone (native enzyme); Glycine max [Bednar 1991]
- 84.5 s-1 for 4,2',4'-trihydroxychalcone (pH 8, 20°C); Glycine max [Ralston 2005]
- 86.3 s-1 for 2',4'-dihydroxychalcone (pH 8, 20°C); Glycine max [Ralston 2005]
- 9.6 s-1 for naringenin chalcone (mutant enzyme Y116A, at pH 7.6 and 25°C); Deschampsia antarctica [Park 2018]
- 96.8 s-1 for 2',4'-dihydroxy-4-methylchalcone (pH 8, 20°C); Glycine max [Ralston 2005]

kcat/KM:
- 0.001809 mM-1 s-1 for isoliquiritigenin (at pH 7.5, temperature not specified in the publication); Oryza sativa Japonica Group [Park 2021]
- 0.069 mM-1 s-1 for isoliquiritigenin (mutant enzyme R34M, at pH 7.6 and 25°C); Deschampsia antarctica [Park 2018]
- 0.18 mM-1 s-1 for isoliquiritigenin (mutant enzyme S189A, at pH 7.6 and 25°C); Deschampsia antarctica [Park 2018]
- 0.242 mM-1 s-1 for isoliquiritigenin (mutant enzyme Y116A, at pH 7.6 and 25°C); Deschampsia antarctica [Park 2018]
- 0.298 mM-1 s-1 for isoliquiritigenin (mutant enzyme K108A, at pH 7.6 and 25°C); Deschampsia antarctica [Park 2018]
- 0.314 mM-1 s-1 for isoliquiritigenin (mutant enzyme R34A, at pH 7.6 and 25°C); Deschampsia antarctica [Park 2018]
- 0.508 mM-1 s-1 for isoliquiritigenin (mutant enzyme M36A, at pH 7.6 and 25°C); Deschampsia antarctica [Park 2018]
- 0.625 mM-1 s-1 for isoliquiritigenin (mutant enzyme I190M, at pH 7.6 and 25°C); Deschampsia antarctica [Park 2018]
- 0.9 mM-1 s-1 for naringenin chalcone (mutant enzyme H33Q, at pH 6.4, temperature not specified in the publication); Eubacterium ramulus [Thomsen 2015]
- 1.011 mM-1 s-1 for isoliquiritigenin (mutant enzyme Q104E, at pH 7.6 and 25°C); Deschampsia antarctica [Park 2018]
- 1.416 mM-1 s-1 for isoliquiritigenin (wild type enzyme, at pH 7.6 and 25°C); Deschampsia antarctica [Park 2018]
- 1.543 mM-1 s-1 for isoliquiritigenin (mutant enzyme S189T, at pH 7.6 and 25°C); Deschampsia antarctica [Park 2018]
- 1.6 mM-1 s-1 for naringenin chalcone (mutant enzyme H33E, at pH 6.4, temperature not specified in the publication); Eubacterium ramulus [Thomsen 2015]
- 11900 mM-1 s-1 for naringenin chalcone (mutant enzyme K108A, at pH 7.6 and 25°C); Deschampsia antarctica [Park 2018]
- 1380 mM-1 s-1 for naringenin chalcone (mutant enzyme Y116A, at pH 7.6 and 25°C); Deschampsia antarctica [Park 2018]
- 15300 mM-1 s-1 for naringenin chalcone (wild type enzyme, at pH 7.6 and 25°C); Deschampsia antarctica [Park 2018]
- 1916.7 mM-1 s-1 for 6'-hydroxychalcone (at pH 7.5 and 35°C); Medicago sativa, Marchantia paleacea [Cheng 2018]
- 2080 mM-1 s-1 for naringenin chalcone (mutant enzyme S189A, at pH 7.6 and 25°C); Deschampsia antarctica [Park 2018]
- 21.5 mM-1 s-1 for 6'-Deoxychalcone (at pH 7.5 and 35°C); Physcomitrella appendiculatum [Cheng 2018]
- 22080 mM-1 s-1 for naringenin chalcone (mutant enzyme Q104E, at pH 7.6 and 25°C); Deschampsia antarctica [Park 2018]
- 22920 mM-1 s-1 for naringenin chalcone (mutant enzyme I190M, at pH 7.6 and 25°C); Deschampsia antarctica [Park 2018]
- 23060 mM-1 s-1 for naringenin chalcone (mutant enzyme S189T, at pH 7.6 and 25°C); Deschampsia antarctica [Park 2018]
- 236.7 mM-1 s-1 for 6'-Deoxychalcone (at pH 7.5 and 35°C); Medicago sativa, Marchantia paleacea [Cheng 2018]
- 24000 mM-1 s-1 for naringenin chalcone (mutant enzyme R125A, at pH 6.4, temperature not specified in the publication); Eubacterium ramulus [Thomsen 2015]
- 28000 mM-1 s-1 for naringenin chalcone (mutant enzyme H73A, at pH 6.4, temperature not specified in the publication); Eubacterium ramulus [Thomsen 2015]
- 29 mM-1 s-1 for naringenin chalcone (mutant enzyme H33A, at pH 6.4, temperature not specified in the publication); Eubacterium ramulus [Thomsen 2015]
- 32000 mM-1 s-1 for naringenin chalcone (wild type enzyme, at pH 6.4, temperature not specified in the publication); Eubacterium ramulus [Thomsen 2015]
- 55000 mM-1 s-1 for naringenin chalcone (mutant enzyme Y48F, at pH 6.4, temperature not specified in the publication); Eubacterium ramulus [Thomsen 2015]
- 5978 mM-1 s-1 for naringenin chalcone (at pH 7.5, temperature not specified in the publication); Oryza sativa Japonica Group [Park 2021]
- 7.5 mM-1 s-1 for 6'-Deoxychalcone (at pH 7.5 and 35°C); Selaginella moellendorffii [Cheng 2018]
- 7330 mM-1 s-1 for naringenin chalcone (mutant enzyme M36A, at pH 7.6 and 25°C); Deschampsia antarctica [Park 2018]
- 743 mM-1 s-1 for naringenin chalcone (mutant enzyme M96K, at pH 7.6 and 25°C); Deschampsia antarctica [Park 2018]
- 830 mM-1 s-1 for 6'-hydroxychalcone (at pH 7.5 and 35°C); Selaginella moellendorffii [Cheng 2018]
- 975 mM-1 s-1 for 6'-hydroxychalcone (at pH 7.5 and 35°C); Physcomitrella appendiculatum [Cheng 2018]

Specific activity:
- 0.2 µmol/min/mg; Soja hispida [Moustafa 1967]
- 340 µmol/min/mg; Glycine max [Bednar 1988]
- 914 µmol/min/mg; Eubacterium ramulus [Herles 2004]

Function:
- effects of cross-talk interactions of sucrose and infection caused by a pathogenic fungus Fusarium oxysporum f.sp. lupini on the regulation of the phenylpropanoid pathway, i.e. the level of expression of genes encoding enzymes participating in flavonoid biosynthesis, as well as cell location and accumulation of these compounds in embryo axes of Lupinus luteus L. cv. Polo, overview; Lupinus luteus [Morkunas 2011]
- efficiency of metabolic engineering in hairy roots, overview; Scutellaria baicalensis [Park 2011]
- evolution (GbCHI belongs to the chalcone superfamily, phylogenetic tree, overview); Ginkgo biloba [Cheng 2011]
- evolution (SbCHI is evolutionarily related to type I CHIs); Scutellaria baicalensis [Park 2011]
- malfunction (MpCHI transformed salt-sensitive Saccharomyces cerevisiae mutants show improved salt-tolerance significantly compared to pYES2-vector transformed yeast mutants, suggesting the MpCHI or the flavonoid biosynthesis pathway could regulate the resistance to salt stress in Millettia pinnata); Pongamia pinnata [Wang 2013]
- malfunction (transgenic complementation experiments show that SlCHI1 (Af) is required not only for the synthesis of anthocyanins and other flavonoids but also plays a role in promoting the accumulation of terpenoids in glandular trichomes); Solanum lycopersicum [Kang 2014]
- metabolism (CHI catalyzes the first step in flavonoid biosynthesis pathway, overview); Trigonella foenum-graecum [Qin 2011]
- metabolism (chalcone isomerase is one of the key enzymes in the flavonoid biosynthesis pathway catalyzing the stereospecific isomerization of chalcones into their corresponding (2S)-flavanones); Ginkgo biloba [Cheng 2011]
- metabolism (part of flavonoid biosynthetic pathway); Rhododendron x pulchrum [Nakatsuka 2008]
- metabolism (the enzyme is involved in anthocyanin biosynthesis); Viola x wittrockiana [Li 2014]
- physiological function (CHI as a key gene regulating flavonoid accumulation in ginkgo leaves); Ginkgo biloba [Cheng 2011]
- physiological function (CHI converts chalcones into the corresponding flavanones by selectively binding an ionized chalcone in a conformation conducive to ring closure in a diffusion controlled reaction, thus accelerating the stereochemically defined intramolecular cyclization reaction yielding a biologically active (S)-isomer); Trigonella foenum-graecum [Qin 2011]
- physiological function (findings suggest a role the enzyme in coordinating the developmental plasticity and metabolic activity of an epidermal structure that shields against biotic stress); Solanum lycopersicum [Kang 2014]
- physiological function (importance of CHI in flavone biosynthesis); Scutellaria baicalensis [Park 2011]
- physiological function (isoform CHI3 is involved in the biosynthesis of sakuranetin in rice); Oryza sativa Japonica Group [Park 2021]
- physiological function (isoforms CHIL1 and CHIL2 play a significant role in demethylxanthohumol biosynthesis in hop glandular trichomes: CHIL2 enhances the catalytic efficiency of chalcone synthase_H1 and prnyltransferase 1L through protein-protein interactions, whereas CHIL1 stabilizes the ring-open conformation of demethylxanthohumol); Humulus lupulus [Ban 2018]
- physiological function (the EFP protein contributes in early step(s) of the flavonoid biosynthetic pathway to ensure production of flavonoid compounds and therefore is an enhancer of flavonoid production and flower pigmentation); Ipomoea nil [Morita 2014]
- physiological function (the enzyme is involved in tree peony flower pigmentation); Paeonia suffruticosa [Zhou 2014]

References:
[Liu 1995] Liu, Q.; Bonness, M.S.; Liu, M.; Seradge, E.; Dixon, R.A.; Mabry, T.J. Enzymes of B-ring-deoxy flavonoid biosynthesis in elicited cell cultures of "old man" cactus (Cephalocereus senilis) (1995), Arch. Biochem. Biophys., 321, 397-404.
[Moustafa 1967] Moustafa, E.; Wong, E. Purification and properties of chalcone-flavanone isomerase from soya bean seed (1967), Phytochemistry, 6, 625-632.
[Boland 1975] Boland, M.J.; Wong, E. Purification and kinetic properties of chalcone-flavanone isomerase from soya bean (1975), Eur. J. Biochem., 50, 383-389.
[Dixon 1982] Dixon, R.A.; Dey, P.M.; Whitehead, I.M. Purification and properties of chalcone isomerase from cell suspension cultures of Phaseolus vulgaris (1982), Biochim. Biophys. Acta, 715, 25-33.
[Bednar 1988] Bednar, R.A.; Hadcock, J.R. Purification and characterization of chalcone isomerase from soybeans (1988), J. Biol. Chem., 263, 9582-9588.
[Fouche 1994] Fouche, S.D.; Dubery, I.A. Chalcone isomerase from Citrus sinensis: purification and characterization (1994), Phytochemistry, 37, 127-132.
[Terai 1996] Terai, Y.; Fujii, I.; Byun, S.H.; Nakajima, O.; Hakamatsuka, T.; Ebizuka, Y.; Sankawa, U. Cloning of chalcone-flavanone isomerase cDNA from Pueraria lobata and its overexpression in Escherichia coli (1996), Protein Expr. Purif., 8, 183-190.
[Bednar 1991] Bednar, R.A.; McCaffrey, C.; Shan, K. Introduction of unnatural amino acids into chalcone isomerase (1991), Bioconjug. Chem., 2, 211-216.
[Bednar 1990] Bednar, R.A.; Adeniran, A.J. Chemical modification of chalcone isomerase by diethyl pyrocarbonate: histidine residues are not essential for catalysis (1990), Arch. Biochem. Biophys., 282, 393-398.
[Bednar 1989] Bednar, R.A.; Fried, W.B.; Lock, Y.W.; Pramanik, B. Chemical modification of chalcone isomerase by mercurials and tetrathionate (1989), J. Biol. Chem., 264, 14272-14276.
[Jez 2002] Jez, J.M.; Noel, J.P. Reaction mechanism of chalcone isomerase. pH dependence, diffusion control, and product binding differences (2002), J. Biol. Chem., 277, 1361-1369.
[Herles 2004] Herles, C.; Braune, A.; Blaut, M. First bacterial chalcone isomerase isolated from Eubacterium ramulus (2004), Arch. Microbiol., 181, 428-434.
[Ralston 2005] Ralston, L.; Subramanian, S.; Matsuno, M.; Yu, O. Partial reconstruction of flavonoid and isoflavonoid biosynthesis in yeast using soybean type I and type II chalcone isomerases (2005), Plant Physiol., 137, 1375-1388.
[Ruiz-Pernia 2007] Ruiz-Pernia, J.J.; Silla, E.; Tunon, I. Enzymatic effects on reactant and transition states. The case of chalcone isomerase (2007), J. Am. Chem. Soc., 129, 9117-9124.
[Chen 2008] Chen, R.; Liu, H.; Huang, Q.; Sun, G.; Huang, D. Changes of chlorophyll and anthocyanin content and related enzyme activities of flower stalk in Chinese kale under different light intensities (2008), Acta Hortic., 769, 103-111.
[Nakatsuka 2008] Nakatsuka, A.; Mizuta, D.; Kii, Y.; Miyajima, I.; Kobayashi, N. Isolation and expression analysis of flavonoid biosynthesis genes in evergreen azalea (2008), Sci. Hortic., 118, 314-320.
[Zhang 2009] Zhang, H.C.; Liu, J.M.; Lu, H.Y.; Gao, S.L. Enhanced flavonoid production in hairy root cultures of Glycyrrhiza uralensis Fisch by combining the over-expression of chalcone isomerase gene with the elicitation treatment (2009), Plant Cell Rep., 28, 1205-1213.
[Park 2011] Park, N.I.; Xu, H.; Li, X.; Kim, S.J.; Park, S.U. Enhancement of flavone levels through overexpression of chalcone isomerase in hairy root cultures of Scutellaria baicalensis (2011), Funct. Integr. Genomics, 11, 491-496.
[Morkunas 2011] Morkunas, I.; Narozna, D.; Nowak, W.; Samardakiewicz, S.; Remlein-Starosta, D. Cross-talk interactions of sucrose and Fusarium oxysporum in the phenylpropanoid pathway and the accumulation and localization of flavonoids in embryo axes of yellow lupine (2011), J. Plant Physiol., 168, 424-433.
[Cheng 2011] Cheng, H.; Li, L.; Cheng, S.; Cao, F.; Wang, Y.; Yuan, H. Molecular cloning and function assay of a chalcone isomerase gene (GbCHI) from Ginkgo biloba (2011), Plant Cell Rep., 30, 49-62.
[Qin 2011] Qin, J.C.; Zhu, L.; Gao, M.J.; Wu, X.; Pan, H.Y.; Zhang, Y.S.; Li, X. Cloning and functional characterization of a chalcone isomerase from Trigonella foenum-graecum L (2011), Planta Med., 77, 765-770.
[Wang 2013] Wang, H.; Hu, T.; Huang, J.; Lu, X.; Huang, B.; Zheng, Y. The expression of Millettia pinnata chalcone isomerase in Saccharomyces cerevisiae salt-sensitive mutants enhances salt-tolerance (2013), Int. J. Mol. Sci., 14, 8775-8786.
[Kang 2014] Kang, J.H.; McRoberts, J.; Shi, F.; Moreno, J.E.; Jones, A.D.; Howe, G.A. The flavonoid biosynthetic enzyme chalcone isomerase modulates terpenoid production in glandular trichomes of tomato (2014), Plant Physiol., 164, 1161-1174.
[Li 2014] Li, Q.; Wang, J.; Sun, H.Y.; Shang, X. Flower color patterning in pansy (Viola x wittrockiana Gams.) is caused by the differential expression of three genes from the anthocyanin pathway in acyanic and cyanic flower areas (2014), Plant Physiol. Biochem., 84, 134-141 .
[Thomsen 2015] Thomsen, M.; Tuukkanen, A.; Dickerhoff, J.; Palm, G.J.; Kratzat, H.; Svergun, D.I.; Weisz, K.; Bornscheuer, U.T.; Hinrichs, W. Structure and catalytic mechanism of the evolutionarily unique bacterial chalcone isomerase (2015), Acta Crystallogr. Sect. D, 71, 907-917 .
[Braune 2016] Braune, A.; Engst, W.; Elsinghorst, P.W.; Furtmann, N.; Bajorath, J.; Guetschow, M.; Blaut, M. Chalcone isomerase from Eubacterium ramulus catalyzes the ring contraction of flavanonols (2016), J. Bacteriol., 198, 2965-2974 .
[Cheng 2018] Cheng, A.X.; Zhang, X.; Han, X.J.; Zhang, Y.Y.; Gao, S.; Liu, C.J.; Lou, H.X. Identification of chalcone isomerase in the basal land plants reveals an ancient evolution of enzymatic cyclization activity for synthesis of flavonoids (2018), New Phytol., 217, 909-924 .
[Zhou 2014] Zhou, L.; Wang, Y.; Ren, L.; Shi, Q.; Zheng, B.; Miao, K.; Guo, X. Overexpression of Ps-CHI1, a homologue of the chalcone isomerase gene from tree peony (Paeonia suffruticosa), reduces the intensity of flower pigmentation in transgenic tobacco (2014), Plant Cell, 116, 285-295 .
[Morita 2014] Morita, Y.; Takagi, K.; Fukuchi-Mizutani, M.; Ishiguro, K.; Tanaka, Y.; Nitasaka, E.; Nakayama, M.; Saito, N.; Kagami, T.; Hoshino, A.; Iida, S. A chalcone isomerase-like protein enhances flavonoid production and flower pigmentation (2014), Plant J., 78, 294-304 .
[Park 2018] Park, S.H.; Lee, C.W.; Cho, S.M.; Lee, H.; Park, H.; Lee, J.; Lee, J.H. Crystal structure and enzymatic properties of chalcone isomerase from the Antarctic vascular plant Deschampsia antarctica Desv (2018), PLoS ONE, 13, e0192415 .
[Ban 2018] Ban, Z.; Qin, H.; Mitchell, A.J.; Liu, B.; Zhang, F.; Weng, J.K.; Dixon, R.A.; Wang, G. Noncatalytic chalcone isomerase-fold proteins in Humulus lupulus are auxiliary components in prenylated flavonoid biosynthesis (2018), Proc. Natl. Acad. Sci. USA, 115, E5223-E5232 .
[Park 2021] Park, S.I.; Park, H.L.; Bhoo, S.H.; Lee, S.W.; Cho, M.H. Biochemical and molecular characterization of the rice chalcone isomerase family (2021), Plants (Basel), 10, 2064.